Organism: Rickettsia massiliae (strain Mtu5)

Sub-pathway: menaquinol from 1,4-dihydroxy-2-naphthoate
Step 2 of 2: Ubiquinone/menaquinone biosynthesis C-methyltransferase UbiE, gene ubiE (RMA_1069), UniProt A8F2G9, EC 2.1.1.163, 2.1.1.201
  a 2-demethylmenaquinol + S-adenosyl-L-methionine = a menaquinol + S-adenosyl-L-homocysteine + H(+) [RHEA:42640]
  a 2-methoxy-6-(all-trans-polyprenyl)benzene-1,4-diol + S-adenosyl-L-methionine = a 5-methoxy-2-methyl-3-(all-trans-polyprenyl)benzene-1,4-diol + S-adenosyl-L-homocysteine + H(+) [RHEA:28286]
  Function: Methyltransferase required for the conversion of demethylmenaquinol (DMKH2) to menaquinol (MKH2) and the conversion of 2-polyprenyl-6-methoxy-1,4-benzoquinol (DDMQH2) to 2-polyprenyl-3-methyl-6-methoxy-1,4-benzoquinol (DMQH2).
  Evidence for the pathway: by sequence model

Pathway: menaquinone biosynthesis (quinol/quinone metabolism) in Rickettsia massiliae (strain Mtu5).
